Organism: Escherichia coli K-12 MG1655
EC: 2.5.1.7
Location: Cytoplasm (Probable)
General function: Involved in transferase activity, transferring alkyl or aryl (other than methyl) groups
Specific function: Cell wall formation. Adds enolpyruvyl to UDP-N- acetylglucosamine. Target for the antibiotic phosphomycin

Metabolites:
Inorganic phosphate; Phosphate; Phosphoenolpyruvic acid; UDP-N-Acetyl-3-(1-carboxyvinyl)-D-glucosamine; UDP-N-acetyl-α-D-glucosamine-enolpyruvate; Uridine diphosphate-N-acetylglucosamine

Gene Ontology:
Function: catalytic activity; transferase activity; transferase activity, transferring alkyl or aryl (other than methyl) groups
Process: alcohol metabolic process; amino sugar metabolic process; metabolic process; monosaccharide metabolic process; small molecule metabolic process; UDP-N-acetylgalactosamine biosynthetic process; UDP-N-acetylgalactosamine metabolic process

References:
PMID 9278503, PMID 16738553, PMID 10103182, PMID 1512209, PMID 9485407, PMID 8994972

Protein: UDP-N-acetylglucosamine 1-carboxyvinyltransferase (murA, b3189, UniProt P0A749); also called Enoylpyruvate transferase, UDP-N-acetylglucosamine enolpyruvyl transferase, EPT